methyl acetate hydrolase
Rhea reaction RHEA:60440

Enzyme classification: EC 3.1.1.114, methyl acetate hydrolase
Equation: methyl acetate + H2O = methanol + acetate + H(+)
Left side:
- methyl acetate: CHEBI:77700; formula C3H6O2, charge 0; SMILES COC(C)=O
- H2O [water]: CHEBI:15377; formula H2O, charge 0; SMILES O
Right side:
- methanol: CHEBI:17790; formula CH4O, charge 0; SMILES CO
- acetate: CHEBI:30089; formula C2H3O2, charge -1; SMILES CC(=O)[O-]
- H(+) [hydron]: CHEBI:15378; formula H, charge 1; SMILES [H+]
Reaction SMILES (left to right): COC(C)=O.[H]O[H]>>CO.CC(=O)[O-].[H+]
Status: approved, chemically balanced.
Cross-references: MetaCyc RXN-17572; KEGG R10705

Enzymes curated in Swiss-Prot (1 proteins, 1 organisms):
- Gordonia sp. (strain TY-5): acmB, Methyl acetate hydrolase (A1IHE7; physiological direction left-to-right; experimental; PMID:17071761)

Literature: PMID:17071761
